# IFI16
Organism: Homo sapiens
Identifier: Q16666
Protein name: Gamma-interferon-inducible protein 16

Regulation collected from pathway and interaction resources:
CSNK2A1 (Casein kinase II subunit alpha) activates IFI16 [HPRD, PhosphoNetworks, PhosphoPoint, PhosphoSite, SIGNOR, iPTMnet, phosphoELM; PMID 11115400]
CSNK2A2 (Casein kinase II subunit alpha') acts on IFI16 [HPRD, PhosphoPoint, PhosphoSite, phosphoELM; PMID 11115400]
Signalling regulators without a cited paper, each activates IFI16: LIF [Wang]
TP53 (Cellular tumor antigen p53) induces transcription of IFI16 [DoRothEA-A, ExTRI, GEREDB, HTRI, HTRIdb, RegNetwork, TRED, TRRUST, DoRothEA confidence A; PMID 11146555, 12925527, 15728246, 18974396]
AR (Androgen receptor) induces transcription of IFI16 [HTRIdb, TRRUST, DoRothEA confidence D; PMID 16494870, 20610535]
FOXP3 (Forkhead box protein P3) represses transcription of IFI16 [GEREDB, HTRIdb; PMID 20200542, 20554955]
SP1 (Transcription factor Sp1) induces transcription of IFI16 [ExTRI, NTNU.Curated; PMID 22291595, 9136080]
NR3C1 (Glucocorticoid receptor) induces transcription of IFI16 [ExTRI, NTNU.Curated; PMID 20086048]
STAT3 (Signal transducer and activator of transcription 3) induces transcription of IFI16 [ARACNe-GTEx, ENCODE-proximal, IntAct, TFactS, DoRothEA confidence D; PMID 16293640]
TRIM28 (Transcription intermediary factor 1-beta) regulates transcription of IFI16 [PAZAR; PMID 17542650]
Phosphorylation at Ser132 by CSNK2A1 [HPRD, KEA, PhosphoSite, SIGNOR, phosphoELM; PMID 11115400]; CSNK2A2 [HPRD, KEA, PhosphoSite, phosphoELM; PMID 11115400]
Binding partners, no direction known: AR [HPRD, SPIKE; PMID 16494870]; BRCA1 [BioGRID, HPRD; PMID 14654789]; ID1 [HPRD, NetPath, SPIKE, Wang; PMID 11940648]; ID2 [HPRD, NetPath, SPIKE, Wang; PMID 11940648]; ID3 [HPRD, NetPath, SPIKE, Wang; PMID 11940648]; IFI16 [HINT, InnateDB; PMID 22483801, 26246511, 24237704]; PYCARD [DeathDomain, InnateDB, KEGG; PMID 21575908]; TP53BP1 [HINT, HPRD; PMID 7890747, 8910340]; TPR [HPRD, SPIKE; PMID 12513910]

Intercellular roles and location: intracellular, receptor
NetPath pathways: Inhibitor of differentiation (ID)